Compound: Orobol
KEGG compound C10510

## Properties
Formula: C15H10O6
Exact mass: 286.0477
Mol weight: 286.24

## Classification
Lipids > PK  Polyketides > PK12 Flavonoids > PK1205 Isoflavonoids
Phytochemical compounds > Flavonoids > Isoflavonoids > Isoflavones

## Cross-references
CAS: 480-23-9
PubChem: 12693
LIPIDMAPS: LMPK12050251
KNApSAcK: C00002554
NIKKAJI: J12.354D
